Organism: Mus musculus
Source: CORUM
Purification: nuclear magnetic resonance
Reference: PMID 11985580

Subunits (1):
- Prkar2a (protein kinase, cAMP dependent regulatory, type II alpha): cAMP-dependent protein kinase type II-alpha regulatory subunit

Complex: Protein kinase A II alpha homodimer complex
